Text mining of the figure suggests these Homo sapiens genes: EGFR, BRAF, EGF, ERBB2, ERBB3, CASP9, HGF, TGFA, PTEN, GSK3B, BAD, EPHA2

Caption: Mechanisms of resistance to targeted therapy against EGFR and mutated BRAF. Intrinsic resistance to EGFR blockade by panitumumab (Pani) and cetuximab (Cetu) occurs in case of activating mutations in the EGFR and its downstream effectors such as RAS, BRAF, and PIK3CA and when there is loss of PTEN either due to truncation or deletion. Acquired resistance stems from stimulation of collateral pathways impinging on the same downstream signaling activated by EGFR (i.e., the RAS/MAPK and the PIK3/AKT pathways). Hyperactivation of these pathways may be due to overexpression or mutation of ERBB2, heterodimerization of ERBB2 and ERBB3, engagement of the EGFR by TGFA which in turn activates MET, MET overexpression, EPHA2 overexpression, or IGF1R engagement. Strategies to overcome the insensitivity to EGFR blockade are directed at the inhibition of the collateral signaling such as using ERBB2 blocking agents trastuzumab (Trast) and lapatinib (Lapa) and the MET inhibitors crizotinib (Crizo) and capmatinib (Cap). Resistance to the mutated BRAF inhibitor vemurafenib (Vemu) originates from the shifting in the choice of the dimerization companion. In the resistant cells instead of mutated BRAF homodimers, mutated BRAF/CRAF heterodimers are formed which are insensitive to the inhibitor and thus MAPK activation is refueled. To prevent hetodimerization a novel inhibitor, that specifically bind mutated BRAF homodimers has been developed. Another route of escape to mutant BRAF blockade has been described where activation of the WNT/β-catenin signaling is triggered via FAK. Both MAPK and β-catenin signaling eventually activate a series of transcription factors (TFs) responsible for the transcription of proliferative genes. Currently, to prevent resistance to BRAF inhibition, a vertical blockade of the pathway is being tested in clinical trials using vemurafenib in combination with a MEK inhibitor such as cobimetinib (Cobi) or trametinib (Trame). Mutated proteins are indicated by the red stars and the italicized name.
Paper: Emerging actionable targets to treat therapy-resistant colorectal cancers. Emanuela Grassilli, et al. Cancer Drug Resist. 2022;5(1):36-63. PMC8992594, F2
Pathway figure: Emerging actionable targets to treat therapy-resistant colorectal cancers
